Receptor: Plxnd1
Organism: Mus musculus
Protein name: Plexin-D1

Ligands in cell-cell communication lists:
1. Sema3e (Semaphorin-3E): listed by Baccin 2020, Cain 2020, CellChatDB v2, CellTalkDB, ConnectomeDB2025, LIANA mouse consensus, NicheNet v1, OmniPath ligrecextra, Skelly 2018; SEMA3 signalling; secreted signaling; stimulation; secreted ligand; curators' verdict: correct; PMID 22325954, 23270617, 15550623, 20664171, 17318185, 26633812, 19887479, 21724832
2. Sema3c (Semaphorin-3C): listed by Baccin 2020, Cain 2020, CellChatDB v2, CellTalkDB, ConnectomeDB2025, OmniPath ligrecextra, Skelly 2018; SEMA3 signalling; secreted signaling; secreted ligand; curators' verdict: correct; PMID 27533782, 29661844, 15239958, 26194913, 27439112
3. Sema4a (Semaphorin-4A): listed by Baccin 2020, Cain 2020, CellTalkDB, ConnectomeDB2025, LIANA mouse consensus, OmniPath ligrecextra, Skelly 2018; inferred from the human pair; membrane ligand; curators' verdict: correct; PMID 31033088, 17318185, 22325954, 22442441, 11245885, 26633812
4. Sema3d (Semaphorin-3D): listed by ConnectomeDB2025, LIANA mouse consensus; PMID 26243191, 27799363
5. Sema3g (Semaphorin-3G): listed by ConnectomeDB2025; PMID 27880905